alpha-Kdo-(2->4)-alpha-Kdo-(2->6)-(palmitoyl)-lipid IVA (Brucella) (cpd46626) in ModelSEED biochemistry

formula C100H180N4O36P2, charge -6, mass 2076.475; SMILES CCCCCCCCCCCCCCCC(=O)O[C@H](CCCCCCCCCCCCC)CC(=O)N[C@@H]1[C@@H](NC(=O)C[C@H](O)CCCCCCCCC)[C@H](OC[C@H]2O[C@H](OP(=O)([O-])[O-])[C@H](NC(=O)C[C@H](O)CCCCCCCCC)[C@@H](NC(=O)C[C@H](O)CCCCCCCCCCCCC)[C@@H]2O)O[C@H](CO[C@]2(C(=O)[O-])C[C@@H](O[C@]3(C(=O)[O-])C[C@@H](O)[C@@H](O)[C@@H]([C@H](O)CO)O3)[C@@H](O)[C@@H]([C@H](O)CO)O2)[C@H]1OP(=O)([O-])[O-]; InChIKey HUMDBOYKCIOBFQ-RLUYZOBBSA-H

MetaCyc CPD2B4Q-19

Formed in:
- H+ + Palmitoyl-ACP + alpha-Kdo-(2->4)-alpha-Kdo-(2->6)-lipid IVA (Brucella) <=> ACP + alpha-Kdo-(2->4)-alpha-Kdo-(2->6)-(palmitoyl)-lipid IVA (Brucella) (rxn57967)
Consumed in:
- H+ + Palmitoyl-ACP + alpha-Kdo-(2->4)-alpha-Kdo-(2->6)-(palmitoyl)-lipid IVA (Brucella) <=> ACP + alpha-Kdo-(2->4)-alpha-Kdo-(2->6)-(palmitoyl)2-lipid IVA (Brucella) (rxn58250)